SynGO synapse annotation of Nf1
GO-CAM causal activity model. Organism: Rattus norvegicus.
Rationale: From Results section: "In control neurons expressing scrambled shRNA (sc-shRNA), the stimulated dendritic spine displayed a rapid increase in volume within 1 min after the stimulation (transient phase; Fig. 1B-D), and then the spine volume decayed over 5 min to a smaller sustained enlargement that was maintained for >30min (sustained phase; Fig. 1B,C,E)." (...) "In contrast, in neurons transfected with sh-NF1s, spine structural plasticity was significantly impaired during both transient and sustained phases (Fig. 1B-E). Overexpression of the GAP-related domain of neurofibromin (NF1-GRD; RasGAP domain) by itself did not cause any effects on structural plasticity, but rescued structural plasticity when coexpressed with sh-NF1 (Fig. 1B-E). These data suggest that Ras inactivation by neurofibromin is required for normal spine structural plasticity." "It has been reported that high Mg2+ inhibits circuit activity in organotypic slice cultures (Zhu et al., 2000) and significantly reduces Ras activation evoked by spontaneous neuronal activity (Zhu et al., 2002; Harvey et al., 2008). Under this condition, the impairment of spine enlargement by neurofibromin knock-down was rescued, indicating that the phenotype is due to spontaneous neuronal activity (Fig. 1B-E). These results suggest that the impaired spine plasticity in neurons expressing sh-NF1 is due to reduced inactivation of Ras evoked by spontaneous neuronal activity" "wedownregulated neurofibromin with sh-NF1 and imaged Ras activity with a FRET/FLIM Ras activation sensor, FRas2-M" (...) "we inhibited spontaneous network activity during expression of the sensor and shRNA with high Mg2+" (...) "sh-NF1 did not impair spine structural plasticity in neurons expressing the Ras sensor under this condition (Figs. 1, 3I-K)." "In control neurons, when 2-photon glutamate uncaging was applied near a single spine, Ras activity was rapidly increased within 1 min in the stimulated spine and decayed over 10 min (Fig. 3A,B,D)." (...) "In neurons expressing sh-NF1, the basal Ras activity in dendritic spines was higher (Fig. 3C), and, after glutamate uncaging, Ras was activated to a similar level to the control condition. However, Ras activation decayed much more slowly (Fig. 3D). Curve-fitting analyses indicate that the rate of Ras inactivation in neurons expressing sh-NF1 was only 10% of that in control neurons, whereas the peak amplitude of Ras activation did not show significant change (Fig. 3D-F). In contrast, in neurons expressing NF1-GRD, the basal activity was lower (Fig. 3C) and, after single spine stimulation, Ras activity decayed faster than in control neurons (Fig. 3D,F). These data indicate that neurofibromin is the major Ras inactivator in dendritic spines and is required for rapid inactivation of Ras." "Neurons expressing sh-NF1 showed reduced spine density after 5-7 d of transfection and the phenotype was rescued by overexpressing NF1-GRD or a dominant-negative Ras (Fig. 4A,B). In addition, inhibition of NMDARs with AP5 (100 uM) or neuronal activity with MgCl2 (10 mM) in the medium during the culture restored normal spine density (Fig. 4D-G). We observed no effects of sh-NF1 expression on the relative volume of dendritic spines, measured as fluorescence intensity within the spine normalized to that in the thick primary dendrite (Fig. 4C). These results suggest that hyperactivation of the NMDAR-Ras pathway due to knock-down of neurofibromin results in spine loss." "we observed reduced frequency of mEPSCs in neurons expressing sh-NF1 compared with untransfected neurons or with neurons expressing scshRNA (Fig. 5A,B). Conversely, the amplitude of mEPSCs was similar between control neurons and those expressing sh-NF1 (Fig. 5A,C). Therefore, these results suggest that neurofibromin plays an important role in the maintenance of spine structure by inactivating Ras rapidly.". Experimental description: From M&M section: "Hippocampal slicecultures were prepared from P6 or P7 rats of either sex, as described previously." Regarding overexpression, no data provided about the species of neurofibromin's GAP-related domain (NF1-GRD) sequence: "cDNA of the GAP-related domain from neurofibromin isoform I (NF1-GRD) was obtained from Dr. Fuyuhiko Tamanoi (University of California, Los Angeles, CA) through Addgene and inserted into the pCI vector."

Annotated activities:
1. activity of Nf1 [direct assay, microscopy, over expression analysis, patch-clamp recording, pharmacological assay: PMID 24431436]
   part of: regulation of modification of postsynaptic structure (occurs in glutamatergic synapse (part of hippocampal formation)) [PMID 24431436]

Gene products: Nf1